acetate conversion to acetyl-CoA
Source: HumanCyc, through Pathway Commons. Organism: Homo sapiens.
These relations were computed from reaction records, so a cited paper may support only one of the underlying steps.

Network:
Each of acetoacetate, propionate affects ACSS2 [PMID 10843999].
Each of acetate, coenzyme A(4-) is consumed under control of ACSS1 [PMID 4326157, 11150295, 16788062, 17762044]; ACSS2 [PMID 10843999, 12623130]; ACSS3 [PMID 16788062, 17762044].
acetate is used to produce adenosine 5'-monophosphate(2-) [PMID 16788062, 17762044]; acetyl-CoA(4-) [PMID 4326157, 10843999, 11150295, 12623130, 16788062, 17762044].
coenzyme A(4-) is used to produce adenosine 5'-monophosphate(2-) [PMID 3705620, 5862532, 7061490, 7061494, 10198260, 10434065 and 28 more]; acetyl-CoA(4-) [PMID 238571, 676035, 1121274, 1127438, 1358203, 1371749 and 117 more].
ACSS1 controls production of adenosine 5'-monophosphate(2-) [PMID 16788062, 17762044]; acetyl-CoA(4-) [PMID 4326157, 11150295, 16788062, 17762044].
ACSS2 controls production of adenosine 5'-monophosphate(2-) [PMID 10843999]; acetyl-CoA(4-) [PMID 10843999, 12623130].
ACSS3 controls production of acetyl-CoA(4-), adenosine 5'-monophosphate(2-) [PMID 16788062, 17762044].
acetate reacts with coenzyme A(4-) [PMID 4326157, 10843999, 11150295, 12623130, 16788062, 17762044].

Genes (3): ACSS1, ACSS2, ACSS3
Small molecules (6): acetate; acetoacetate; acetyl-CoA(4-); adenosine 5'-monophosphate(2-); coenzyme A(4-); propionate